Chelerythrine (cpd09006) in ModelSEED biochemistry

formula C21H18NO4, charge 1, mass 348.0; SMILES COc1ccc2c(c[n+](C)c3c4cc5c(cc4ccc23)OCO5)c1OC; InChIKey LLEJIEBFSOEYIV-UHFFFAOYSA-N

Synonyms: helleritrine hydroxide; toddalin

KEGG C12227; MetaCyc CPD-16782

Formed in:
- O2 + H+ + 12,13-dihydrochelerythrine => H2O2 + Chelerythrine (rxn40748, EC 1.5.3.12)
Consumed in:
- Chelerythrine + NADH-P-OR-NOP <=> NAD-P-OR-NOP + 12,13-dihydrochelerythrine (rxn46349)